5beta-cholestane-3alpha,7alpha-diol,[reduced NADPH---hemoprotein reductase]:oxygen oxidoreductase (12alpha-hydroxylating)
KEGG reaction R07204

## Equation
3alpha,7alpha-Dihydroxy-5beta-cholestane + [Reduced NADPH---hemoprotein reductase] + Oxygen <=> 3alpha,7alpha,12alpha-Trihydroxy-5beta-cholestane + [Oxidized NADPH---hemoprotein reductase] + H2O

## Compounds
H2O (C00001, H2O)
Oxygen (C00007, O2)
[Reduced NADPH---hemoprotein reductase] (C03024)
[Oxidized NADPH---hemoprotein reductase] (C03161)
3alpha,7alpha-Dihydroxy-5beta-cholestane (C05452, C27H48O2)
3alpha,7alpha,12alpha-Trihydroxy-5beta-cholestane (C05454, C27H48O3)

## Substrate-product pairs
3alpha,7alpha-Dihydroxy-5beta-cholestane / 3alpha,7alpha,12alpha-Trihydroxy-5beta-cholestane (RC01218)

## Pathways
Primary bile acid biosynthesis (map00120)
Metabolic pathways (map01100)

## Enzymes
1.14.18.9 4alpha-methylsterol monooxygenase (EC 1.14.14.139)

## Orthologs
sterol 12-alpha-hydroxylase (CYP8B1, K07431): human CYP8B1

## Cross-references
RHEA: 15264
